# exocyst complex component 5
KEGG ortholog K19984
Symbol: EXOC5, SEC10

## Pathways
Salmonella infection (map05132)

## Functional classification
KEGG Orthology (KO) > Brite Hierarchies > Protein families: genetic information processing > Membrane trafficking
Membrane trafficking > Exocytosis > Tethering complex > Exocyst complex

## Genes in model organisms
Homo sapiens (human): EXOC5
Mus musculus (house mouse): Exoc5
Drosophila melanogaster (fruit fly): Sec10
Caenorhabditis elegans (nematode): sec-10
Saccharomyces cerevisiae (budding yeast): SEC10
Arabidopsis thaliana (thale cress): SEC10
Rattus norvegicus (rat): Exoc5
Danio rerio (zebrafish): exoc5
Schizosaccharomyces pombe (fission yeast): sec10
Oryza sativa japonica (Japanese rice): SEC10

## Cross-references
TC: 1.F.2.1

## References
Park KM et al. Exocyst Sec10 protects epithelial barrier integrity and enhances recovery following oxidative stress, by activation of the MAPK pathway. Am J Physiol Renal Physiol 298:F818-26 (2010) doi:10.1152/ajprenal.00596.2009
